Reaction: a 1,2-diacyl-3-O-[beta-D-galactosyl-(1->6)-beta-D-galactosyl]-sn-glycerol (MNXM729297) + a 1,2-diacyl-sn-glycerol (MNXM738562) = 2 a 1,2-diacyl-3-O-(beta-D-galactopyranosyl)-sn-glycerol (MNXM741361)
Mass and charge balanced.
Compounds:
- a 1,2-diacyl-3-O-[beta-D-galactosyl-(1->6)-beta-D-galactosyl]-sn-glycerol (MNXM729297; metacycM:CPD-10363), C17H26O15*2, charge 0, SMILES [*]C(=O)OC[C@H](CO[C@@H]1O[C@H](CO[C@@H]2O[C@H](CO)[C@H](O)[C@H](O)[C@H]2O)[C@H](O)[C@H](O)[C@H]1O)OC([*])=O
- a 1,2-diacyl-sn-glycerol (MNXM738562; metacycM:DIACYLGLYCEROL), C5H6O5*2, charge 0, SMILES [*]C(=O)OC[C@H](CO)OC([*])=O
- a 1,2-diacyl-3-O-(beta-D-galactopyranosyl)-sn-glycerol (MNXM741361; metacycM:D-Galactosyl-12-diacyl-glycerols), C11H16O10*2, charge 0, SMILES [*]C(=O)OC[C@H](CO[C@@H]1O[C@H](CO)[C@H](O)[C@H](O)[C@H]1O)OC([*])=O

The same reaction in each source database:
- MetaCyc: 2 a 1,2-diacyl-3-O-(beta-D-galactopyranosyl)-sn-glycerol => a 1,2-diacyl-3-O-[beta-D-galactosyl-(1->6)-beta-D-galactosyl]-sn-glycerol + a 1,2-diacyl-sn-glycerol

Names: galactolipid galactosyltransferase
EC numbers: 2.4.1.184 (galactolipid galactosyltransferase)
Source identifiers: MetaCyc RXN-1226
MetaNetX MNXR148754
